MNXR204391: reaction in the MetaNetX namespace

Reaction: carbamazepine N-glucuronide (MNXM1412505) [side 1] = carbamazepine N-glucuronide (MNXM1412505) [side 2]
Mass and charge balanced. Transport between compartments.
Compounds:
- carbamazepine N-glucuronide (MNXM1412505; chebi:232973), C21H20N2O7, charge 0, SMILES O=C(O)[C@H]1OC(NC(=O)N2C3=CC=CC=C3C=CC3=CC=CC=C32)[C@H](O)[C@@H](O)[C@@H]1O

The same reaction in each source database:
- VMH CBZ_GLCt: Carbamazepine Glucuronide [extracellular] => Carbamazepine Glucuronide [cytosol]
- VMH CBZ_GLCtex: Carbamazepine Glucuronide [extracellular] => Carbamazepine Glucuronide [periplasm]
